Candidate Homo sapiens genes, from OCR of the figure and alias matching: APC, CAT, CTNNB1
Candidate Mus musculus genes, from OCR of the figure and alias matching: Apc, Cat, Ctnnb1

Caption: Targeting Wnt signaling to combat cancer. The Wnt pathway has multiple players that can be effectively targeted to modulate the signaling cascade, thereby inhibiting cancer proliferation. The targets that are showing promising results are highlighted in the figure. Several therapeutic molecules, such as anti-Frizzled antibodies, mimetics of Wnt molecules, disheveled inhibitors, tankyrase inhibitors, axin stabilizers, and inhibitors of TCF/CBP interactions are being evaluated in different phases of clinical studies.
Paper: Wnt Signaling and Its Significance Within the Tumor Microenvironment: Novel Therapeutic Insights. Sonal Patel, et al. Front Immunol. 2019;10:2872. PMC6927425, F4
Pathway figure: Targeting Wnt signaling to combat cancer
